Curated chemical-gene interactions, Comparative Toxicogenomics Database
Organism: Mus musculus

The compound results in increased expression of mRNA:
- Cyp2b10, Cyp2b9, Sult1a1 (PMID 19760798)
- Sirt1 (PMID 29134718)

The compound results in increased expression of protein:
- Sirt1 (PMID 29134718)

Effects on cell and tissue processes:
- SIRT1 protein inhibits the reaction [the compound results in increased glutathione metabolic process], in Hippocampus, Neurons, Cell Line (PMID 29134718)
- SIRT1 protein inhibits the reaction [[the compound results in increased glutathione metabolic process] which results in decreased abundance of Glutathione], in Hippocampus, Neurons, Cell Line (PMID 29134718)
- SIRT1 protein inhibits the reaction [[the compound results in increased glutathione metabolic process] which results in increased abundance of Glutathione Disulfide], in Hippocampus, Neurons, Cell Line (PMID 29134718)
- SRT1720 inhibits the reaction [the compound results in increased glutathione metabolic process], in Hippocampus, Neurons, Cell Line (PMID 29134718)
- SRT1720 inhibits the reaction [[the compound results in increased glutathione metabolic process] which results in decreased abundance of Glutathione], in Hippocampus, Neurons, Cell Line (PMID 29134718)
- SRT1720 inhibits the reaction [[the compound results in increased glutathione metabolic process] which results in increased abundance of Glutathione Disulfide], in Hippocampus, Neurons, Cell Line (PMID 29134718)
- the compound results in increased glutathione metabolic process, in Hippocampus, Neurons, Cell Line (PMID 29134718)
- [the compound results in increased glutathione metabolic process] which results in decreased abundance of Glutathione, in Hippocampus, Neurons, Cell Line (PMID 29134718)
- [the compound results in increased glutathione metabolic process] which results in increased abundance of Glutathione Disulfide, in Hippocampus, Neurons, Cell Line (PMID 29134718)
- SIRT1 protein inhibits the reaction [the compound results in increased lipid oxidation], in Hippocampus, Neurons, Cell Line (PMID 29134718)
- SIRT1 protein inhibits the reaction [[the compound results in increased lipid oxidation] which results in increased abundance of Malondialdehyde], in Hippocampus, Neurons, Cell Line (PMID 29134718)
- SRT1720 inhibits the reaction [the compound results in increased lipid oxidation], in Hippocampus, Neurons, Cell Line (PMID 29134718)
- SRT1720 inhibits the reaction [[the compound results in increased lipid oxidation] which results in increased abundance of Malondialdehyde], in Hippocampus, Neurons, Cell Line (PMID 29134718)
- the compound results in increased lipid oxidation, in Hippocampus, Neurons, Cell Line (PMID 29134718)
- [the compound results in increased lipid oxidation] which results in increased abundance of Malondialdehyde, in Hippocampus, Neurons, Cell Line (PMID 29134718)
- the compound results in increased negative regulation of cell population proliferation, in Hippocampus, Neurons, Cell Line (PMID 29134718)
- SIRT1 protein inhibits the reaction [the compound results in increased negative regulation of superoxide dismutase activity], in Hippocampus, Neurons, Cell Line (PMID 29134718)
- SRT1720 inhibits the reaction [the compound results in increased negative regulation of superoxide dismutase activity], in Hippocampus, Neurons, Cell Line (PMID 29134718)
- the compound results in increased negative regulation of superoxide dismutase activity, in Hippocampus, Neurons, Cell Line (PMID 29134718)
- the compound results in increased negative regulation of thyroid hormone generation, in Plasma (PMID 19760798)
- [the compound results in increased negative regulation of thyroid hormone generation] which results in decreased secretion of Thyroxine, in Plasma (PMID 19760798)
- [the compound results in increased negative regulation of thyroid hormone generation] which results in decreased secretion of Triiodothyronine, in Plasma (PMID 19760798)
- SIRT1 protein inhibits the reaction [the compound results in increased positive regulation of reactive oxygen species biosynthetic process], in Hippocampus, Neurons, Cell Line (PMID 29134718)
- SRT1720 inhibits the reaction [the compound results in increased positive regulation of reactive oxygen species biosynthetic process], in Hippocampus, Neurons, Cell Line (PMID 29134718)
- the compound results in increased positive regulation of reactive oxygen species biosynthetic process, in Hippocampus, Neurons, Cell Line (PMID 29134718)

Compound: tert-Butyl Alcohol (MeSH D020002)
